L-fucose metabolism in Homo sapiens (Human)

Class: Carbohydrate metabolism

Member: Fucose mutarotase, gene FUOM, UniProt A2VDF0, EC 5.1.3.29
  alpha-L-fucose = beta-L-fucose [RHEA:25580] PMID:17602138
  Evidence for the pathway: experimental (PMID:17602138)
